Target: HELLS
Organism: Homo sapiens
Identifier: Q9NRZ9
Protein name: Lymphoid-specific helicase

Regulation collected from pathway and interaction resources:
MAPK1 (Mitogen-activated protein kinase 1) acts on HELLS [PhosphoSite, Sparser; PMID 32994405]
Signalling regulators without a cited paper, each activates HELLS: TP63 [Wang]
E2F1 (Transcription factor E2F1) induces transcription of HELLS [ARACNe-GTEx, NTNU.Curated, Pavlidis2021, TFactS, DoRothEA confidence A; PMID 21453717]
FOXM1 (Forkhead box protein M1) induces transcription of HELLS [ExTRI, NTNU.Curated; PMID 22461910]
STAT6 (Signal transducer and activator of transcription 6) regulates transcription of HELLS [PAZAR; PMID 21828071]
hsa-miR-451a targets the mRNA of HELLS [miRTarBase; PMID 33460027]
hsa-miR-7-5p targets the mRNA of HELLS [miRTarBase; PMID 18823940]
Phosphorylation at Ser503 by MAPK1 [PhosphoSite, Sparser; PMID 32994405]

Intercellular roles and location: intracellular